Biotin biosynthesis in Aliivibrio fischeri (strain MJ11) (Vibrio fischeri)

Class: Cofactor biosynthesis

Member: 8-amino-7-oxononanoate synthase, gene bioF (VFMJ11_A0869), UniProt B5EUP9, EC 2.3.1.47
  6-carboxyhexanoyl-[ACP] + L-alanine + H(+) = (8S)-8-amino-7-oxononanoate + holo-[ACP] + CO2 [RHEA:42288]
  Cofactors: pyridoxal 5'-phosphate
  Function: Catalyzes the decarboxylative condensation of pimeloyl-[acyl-carrier protein] and L-alanine to produce 8-amino-7-oxononanoate (AON), [acyl-carrier protein], and carbon dioxide.
  Evidence for the pathway: by sequence model
Member: Pimeloyl-[acyl-carrier protein] methyl ester esterase, gene bioH (VFMJ11_0116), UniProt B5FFE9, EC 3.1.1.85
  6-carboxyhexanoyl-[ACP] methyl ester + H2O = 6-carboxyhexanoyl-[ACP] + methanol + H(+) [RHEA:42700]
  Location: Cytoplasm
  Function: The physiological role of BioH is to remove the methyl group introduced by BioC when the pimeloyl moiety is complete. It allows to synthesize pimeloyl-ACP via the fatty acid synthetic pathway through the hydrolysis of the ester bonds of pimeloyl-ACP esters.
  Evidence for the pathway: by sequence model

Sub-pathway: biotin from 7,8-diaminononanoate
Step 1 of 2: ATP-dependent dethiobiotin synthetase BioD, gene bioD (VFMJ11_A0867), UniProt B5EUP7, EC 6.3.3.3
  (7R,8S)-7,8-diammoniononanoate + CO2 + ATP = (4R,5S)-dethiobiotin + ADP + phosphate + 3 H(+) [RHEA:15805]
  Cofactors: Mg(2+)
  Location: Cytoplasm
  Evidence for the pathway: by sequence model
Step 2 of 2: Biotin synthase, gene bioB (VFMJ11_A0870), UniProt B5EUQ0, EC 2.8.1.6
  (4R,5S)-dethiobiotin + (sulfur carrier)-SH + 2 reduced [2Fe-2S]-[ferredoxin] + 2 S-adenosyl-L-methionine = (sulfur carrier)-H + biotin + 2 5'-deoxyadenosine + 2 L-methionine + 2 oxidized [2Fe-2S]-[ferredoxin] [RHEA:22060]
  Cofactors: [4Fe-4S] cluster, [2Fe-2S] cluster
  Evidence for the pathway: by sequence model
